Type: peptide

Targets:
OT receptor [OXTR] (agonist, partial agonist; pKd 8.8-8.9; human; PMID 7774575, 11337500)
V1A receptor [AVPR1A] (agonist, full agonist; pKd 8.6-10.2; human; PMID 8106369, 9884074, 9459574, 7774575, 11337500)
V1B receptor [AVPR1B] (agonist, full agonist; pKd 8.6-9.6; human; PMID 9884074, 9322919, 12446593, 9459574, 9264324)
V2 receptor [Avpr2] (agonist, full agonist; pKd 8.8; rat; PMID 9792651)
V2 receptor [AVPR2] (agonist, full agonist; pKd 8.4-9.4; human; PMID 9884074, 10780976, 9459574, 9864265, 9792651)

Ligand: [3H]AVP (human, mouse, rat)